tri-methyl-lignoceric-acid-TB (cpd16998) in ModelSEED biochemistry

formula C27H53O2, charge -1, mass 409.0

BiGG tamlgnc, tmlgnc

Formed in:
- 2 NADPH + 3 H+ + D-methylmalonyl-CoA + di-methyl behenic acid <=> H2O + 2 NADP + CoA + CO2 + tri-methyl-lignoceric-acid-TB (rxn13475)
Consumed in:
- 2 NADPH + 3 H+ + D-methylmalonyl-CoA + tri-methyl-lignoceric-acid-TB <=> H2O + 2 NADP + CoA + CO2 + tetra-methyl hexacosanoate (rxn13476)
- 5 H+ + TRHL + ocdca + 4 tri-methyl-lignoceric-acid-TB <=> 5 H2O + penta-acyl trehalose (rxn13517)
- 3 H+ + TRHL + 2 ocdca + tri-methyl-lignoceric-acid-TB <=> 3 H2O + tri-acyl trehalose (rxn13559)